MLH1 (mutL homolog 1, colon cancer, nonpolyposis type 2 (E. coli))
Signalling relations curated in SPIKE. Organism: Homo sapiens.

- Member of: MUTL homologs (family); MUTL-beta (complex); MUTL-alpha (complex); MUTL-gama (complex); BASC (complex)
- Upstream: E2F4 activates (+) MLH1 by transcription regulation. CDTYPE:UNKNOWN_TRANSITION
CELLDESIGNER_TYPE: TRANSCRIPTIONGenerated from Curie catalysis cre1136 and reaction (re1136) [Calzone 2008, PMID 18319725]
- Upstream: TP53 activates (+) MLH1 by transcription regulation [Chen 2005, PMID 15781865]
- Upstream: E2F1-3 activates (+) MLH1 by transcription regulation [Iwanaga 2004, PMID 15467751]
- Downstream: MLH1 activates (+) PMS2 by physical interaction [Mohd 2006, PMID 16338176]
- Interacts with: ZC3H11A (Y2H) [PMID 16189514, 17145710]; ATM [PMID 10783165]; FAN1 [PMID 17148452]; FRMD6 (IP) [PMID 16189514]; BRIP1 (IP) [PMID 17581638, 19022408]; EXO1 (IP) [PMID 16189514, 18157157]; MSH4 (IP) [PMID 16189514]; EYS (Y2H) [PMID 16189514]; TMSB4X (IP) [PMID 17967441]; TAF1 (IP) [PMID 16713569]; FASTKD5 (Y2H) [PMID 16189514]; AP2B1 (IP) [PMID 16189514]; TRIM29 (IP) [PMID 16189514]; BLM [PMID 16876111]; POLH (IP) [PMID 19703417]; PMS2 (Y2H) [PMID 11793469, 17145710, 19022408]; PMS1 (IP) [PMID 16189514, 19022408]; UBOX5 (IP) [PMID 16189514]; MBD4 (IP) [PMID 16189514]